Receptor: IL21R+IL2RG
Organism: Homo sapiens

Ligands in cell-cell communication lists:
- IL21 (Interleukin-21): listed by CellChatDB (via LIANA), CellChatDB v2, CellPhoneDB (via LIANA), CellPhoneDB v5, Cellinker (via LIANA), ICELLNET (via LIANA), ICELLNET v2, LIANA consensus, OmniPath ligrecextra; IL2 signalling; secreted signaling; KEGG: hsa04060; Signaling by Interleukin; ligand-receptor; Cytokine: type 1; PMID 11016959, 11418623